SHH signaling
Parkinson's Disease Map. Organism: Homo sapiens.

Reactions and influences:
1. K-252a inhibits NTRK2 [microglia] (PMID 29427085)
2. NTRK2 [microglia] activates EPO [microglia] (PMID 29427085)
3. EPO [microglia] activates SHH [microglia] (PMID 29427085)
4. SHH [microglia] inhibits neuron death [DA neuron] (PMID 27899315)
5. SHH [microglia] activates cell population proliferation [astrocyte] (PMID 27899315)
6. SHH [microglia] inhibits NR4A2 [microglia] (PMID 28627590)
7. SHH [microglia] inhibits PTGES2 mRNA [nucelus] (PMID 29427085)
8. SHH [microglia] activates PI3K cascade [microglia] (PMID 28627590)
9. cell population proliferation [astrocyte] activates GFAP [astrocyte] (PMID 27899315)
10. cell population proliferation [astrocyte] activates S100B [astrocyte] (PMID 26340267)
11. PTGES2 mRNA [nucelus] => PTGES2 [ER] (translation; PMID 25754956, 29427085)
12. prostaglandin H2 [ER] => prostaglandin E2 [ER] (catalysed by PTGES2 [ER])
13. prostaglandin E2 [ER] => prostaglandin E2 (transport; PMID 25754956)
14. PI3K cascade [microglia] activates Akt pathway [microglia] (PMID 28627590)
15. Akt pathway [microglia] inhibits activated microglia M1 [microglia] (PMID 28627590)
16. Akt pathway [microglia] activates TGFB1 [microglia] (PMID 28627590)
17. Akt pathway [microglia] inhibits microglia cell mediated neurotoxicity [microglia] (PMID 28627590)
18. Akt pathway [microglia] inhibits IL1B [microglia] (PMID 28627590)
19. Akt pathway [microglia] inhibits TNF [microglia] (PMID 28627590)
20. activated microglia M1 [microglia] inhibits PI3K cascade [microglia] (PMID 28627590)
21. activated microglia M1 [microglia] activates SHH [microglia] (PMID 27899315)
22. TNF [microglia] activates microglia cell mediated neurotoxicity [microglia] (PMID 24272709)
23. AF64a [penduncolo pontine tegmental nucleus (PPTg)] inhibits acetylcholine (PMID 22841315)
24. acetylcholine inhibits SHH mRNA [nucleus] (PMID 22841315)
25. SHH mRNA [nucleus] => SHH [cholinergic neuron] (translation; PMID 30058223)
26. SHH mRNA [nucleus] activates SHH [DA neuron] (PMID 22841315)
27. SHH mRNA [nucleus] => SHH [GABAergic neuron] (translation; PMID 30058223)
28. SHH [cholinergic neuron] activates smoothened signaling pathway [cholinergic neuron] (PMID 30058223)
29. smoothened signaling pathway [cholinergic neuron] inhibits neuron death [cholinergic neuron] (PMID 30058223)
30. SHH [DA neuron] inhibits RET [cholinergic neuron] (PMID 22841315)
31. SHH [DA neuron] activates GDNF mRNA [nucleus] (PMID 22841315)
32. SHH [DA neuron] inhibits positive regulation of neuron death [GABAergic neuron] (PMID 22841315)
33. SHH [DA neuron] inhibits GFRA1 [cholinergic neuron] (PMID 22841315)
34. SHH [DA neuron] inhibits neuron death [DA neuron] (PMID 22841315)
35. GDNF mRNA [nucleus] => GDNF [cholinergic neuron] (translation; PMID 22841315)
36. GDNF [cholinergic neuron] inhibits neuron death [cholinergic neuron] (PMID 22841315)
37. GDNF [cholinergic neuron] activates RET [DA neuron] (PMID 22841315)
38. RET [DA neuron] inhibits SHH [DA neuron] (PMID 22841315)
39. neural precursor cell [neural precursor cell] => neuronal precursor cell [neuron] + TUBB3 [neuron] (catalysed by GDNF [neural precursor cell] and SHH [neural precursor cell]; PMID 26340267)
40. neural precursor cell [neural precursor cell] => neuronal precursor cell [neuron] + TUBB3 [neuron] (catalysed by SHH [neural precursor cell] and GDNF [neural precursor cell]; PMID 26340267)
41. purmorphamine [microglia] activates SHH [microglia] (PMID 28627590)
42. GDNF [neural precursor cell] activates neuron differentiation [neuron] (PMID 26340267)
43. neuron differentiation [neuron] activates TUBB3 [neuron] (PMID 26340267)
44. SHH [neural precursor cell] inhibits microglial cell proliferation [microglia] (PMID 26340267)
45. SHH [neural precursor cell] activates cell population proliferation [neural precursor cell] (PMID 26340267)
46. SHH [neural precursor cell] inhibits cell population proliferation [astrocyte] (PMID 26340267)
47. microglial cell proliferation [microglia] activates CD68 [microglia] (PMID 26340267)
48. microglial cell proliferation [microglia] activates ITGAM [microglia] (PMID 26340267)
49. cell population proliferation [neural precursor cell] activates NES [neural precursor cell] (PMID 26340267)
50. EGCG activates EGCG and minocycline (EGCG:minocycline) (PMID 29427085)
51. EGCG and minocycline (EGCG:minocycline) activates IL1B mRNA [nucelus] (PMID 29427085)
52. EGCG and minocycline (EGCG:minocycline) activates TNF mRNA [nucelus] (PMID 29427085)
53. EGCG and minocycline (EGCG:minocycline) activates IL6 mRNA [nucelus] (PMID 29427085)
54. EGCG and minocycline (EGCG:minocycline) activates NOS2 mRNA [nucelus] (PMID 29427085)
55. EGCG and minocycline (EGCG:minocycline) activates PRKAA1 {phosphorylated at T172} [microglia] (PMID 29427085)
56. EGCG and minocycline (EGCG:minocycline) activates PTGES2 mRNA [nucelus] (PMID 29427085)
57. EGCG and minocycline (EGCG:minocycline) activates BDNF mRNA [nucelus] (PMID 29427085)
58. NOS2 mRNA [nucelus] activates nitric oxide [microglia] (PMID 29427085)
59. PRKAA1 {phosphorylated at T172} [microglia] activates CREB1 {phosphorylated at S133} [microglia] (PMID 29427085)
60. CREB1 {phosphorylated at S133} [microglia] activates BDNF [microglia] (PMID 29427085)
61. BDNF [microglia] activates NTRK2 [microglia] (PMID 29427085)
62. BDNF mRNA [nucelus] => BDNF [microglia] (translation; PMID 29427085)
63. NFkappaB cascade [microglia] activates TNF [microglia] (PMID 25595674, 24272709)
64. NFkappaB cascade [microglia] activates IL1B [microglia] (PMID 25595674)
65. NFkappaB cascade [microglia] activates cytokine production involved in inflammatoryresponse [microglia] (PMID 25209287)
66. cytokine production involved in inflammatoryresponse [microglia] activates TNF [microglia] (PMID 25594175)
67. cytokine production involved in inflammatoryresponse [microglia] activates microglia cell mediated neurotoxicity [microglia] (PMID 25209287)
68. synaptic transmission dopaminergic [DA neuron] inhibits positive regulation of neuron death [GABAergic neuron] (PMID 22841315)
69. ROS [DA neuron] inhibits SHH [DA neuron] (PMID 22841315)
70. SAG activates SHH [neuron] (PMID 28485896)
71. SAG activates neuron death [neuron] (PMID 28485896)
72. SAG activates SHH [astrocyte] (PMID 28485896)
73. SHH [neuron] inhibits regulation of action potential firing rate [neuron] (PMID 28485896)
74. neuron death [neuron] inhibits MAP2 [neuron] (PMID 28485896)
75. SHH [astrocyte] activates smoothened signaling pathway [astrocyte] (PMID 28485896)
76. SHH [astrocyte] inhibits GFAP [astrocyte] (PMID 28485896)
77. SHH [astrocyte] inhibits SLC1A2 [astrocyte] (PMID 28485896)
78. smoothened signaling pathway [astrocyte] activates PTCH1 mRNA [nucleus] (PMID 28485896)
79. smoothened signaling pathway [astrocyte] activates cell population proliferation [astrocyte] (PMID 28485896)
80. smoothened signaling pathway [astrocyte] activates GLI1 mRNA [nucleus] (PMID 28485896)
81. smoothened signaling pathway [astrocyte] activates SMO mRNA [nucleus] (PMID 28485896)
82. smoothened signaling pathway [astrocyte] activates regulation of action potential firing rate [neuron] (PMID 28485896)
83. smoothened signaling pathway [astrocyte] activates SLC1A2 mRNA [nucleus] (PMID 28485896)
84. smoothened signaling pathway [astrocyte] inhibits neuron death [neuron] (PMID 28485896)
85. SLC1A2 mRNA [nucleus] => SLC1A2 [astrocyte] (translation; PMID 28485896)
86. purmorphamine activates SHH [astrocyte] (PMID 28485896)
87. cholinergic interneuron [cholinergic neuron] inhibits neuron death [DA neuron] (PMID 30058223)
88. astrocyte-conditioned medium [astrocyte] activates minocycline (PMID 29427085)
89. minocycline activates PRKAA1 {phosphorylated at T172} [microglia] (PMID 29427085)
90. minocycline activates EGCG and minocycline (EGCG:minocycline) (PMID 29427085)
91. astrocyte activation [astrocyte] activates GFAP [astrocyte] (PMID 28666800)
92. kainic acid activates neuron death [neuron] (PMID 28485896)

Genes: GDNF, SHH, NES, TUBB3, CD68, ITGAM, RET, GFRA1, S100B, TGFB1, IL1B, TNF, NR4A2, GLI1, MAP2, GFAP, PTCH1, SMO, SLC1A2, NOS2, NTRK2, IL6, PTGES2, PRKAA1, EPO, BDNF, CREB1, TH

Small molecules and drugs: EGCG, minocycline, ROS, acetylcholine, AF64a, purmorphamine, kainic acid, SAG, K-252a, nitric oxide, prostaglandin H2, prostaglandin E2

Outcomes and processes: cell population proliferation, microglial cell proliferation, neuron death, smoothened signaling pathway, synaptic transmission dopaminergic, positive regulation of neuron death, neuron differentiation, NFkappaB cascade, cytokine production involved in inflammatoryresponse, PI3K cascade, activated microglia M1, microglia cell mediated neurotoxicity, Akt pathway, regulation of action potential firing rate, astrocyte activation